A compound

Properties:
- Formula: C5H10O5
- Exact mass: 150.0528
- Mol weight: 150.13

This compound is Ribulose.
KEGG compound C05052

Comment:
- D-Ribulose
- L-Ribulose

Cross-references:
- CAS: 488-84-6
- PubChem: 7514
- ChEBI: 17173 28721
- KNApSAcK: C00001131
- PDB-CCD: RBL[PDBj]
- NIKKAJI: J6.034H
